Propranolol, a lipophilic Beta-AR antagonist that crosses the blood–brain barrier, targets Beta-ARs in the amygdala
The surprising subtleties of changing fear memory: a challenge for translational science. Merel Kindt. Philos Trans R Soc Lond B Biol Sci. 2018 Mar 19;373(1742):20170033. PMC5790831, F2

Propranolol, a lipophilic β-AR antagonist that crosses the blood–brain barrier, targets β-ARs in the amygdala. β-ARs play an essential role in protein synthesis via the downstream β-AR/PKA/CREB signalling pathway, one of the molecular cascades that regulates the gene transcription and subsequent protein synthesis required for the consolidation and reconsolidation of memory [–]. Nadolol, a hydrophilic β-AR antagonist (i.e. does not cross the blood–brain barrier), did not produce post-reactivation amnesia in humans [].

Possible Homo sapiens genes, matched automatically to the figure's text: ATF1, CREB1, ATF2, CREB3L4, PRKACB, PRKACA, PRKAR2A, PRKACG, PRKAR1A, PRKAR1B, CREB3L1, CREB3, PRKAR2B, CREM, CREB5, CREB3L2, CREB3L3
